Curated chemical-gene interactions, Comparative Toxicogenomics Database
Organism: Rattus norvegicus

The compound results in decreased activity of protein:
- Eif2ak3 (PMID 35028790)

Interactions in context:
- the compound inhibits the reaction [[INS co-treated with Acrylamide] results in increased expression of ATF4 protein] (PMID 38604440)
- the compound inhibits the reaction [[INS co-treated with Acrylamide] results in increased expression of BAX protein] (PMID 38604440)
- the compound inhibits the reaction [[INS co-treated with Acrylamide] results in increased expression of DDIT3 protein] (PMID 38604440)
- the compound inhibits the reaction [[INS co-treated with Acrylamide] results in increased phosphorylation of EIF2A protein] (PMID 38604440)
- the compound promotes the reaction [shikonin inhibits the reaction [Glutamic Acid results in increased phosphorylation of EIF2AK3 protein]] (PMID 35028790)
- the compound promotes the reaction [shikonin inhibits the reaction [Glutamic Acid results in increased phosphorylation of EIF2S1 protein]] (PMID 35028790)
- the compound inhibits the reaction [pegaspargase results in decreased expression of FGF21 mRNA] (PMID 38582373)

Compound: GSK2656157 (MeSH C000597302)
